L-leucine biosynthesis in Microcystis aeruginosa

Class: Amino-acid biosynthesis

Sub-pathway: L-leucine from 3-methyl-2-oxobutanoate
Step 1 of 4: 2-isopropylmalate synthase, gene leuA, UniProt P94907, EC 2.3.3.13
  3-methyl-2-oxobutanoate + acetyl-CoA + H2O = (2S)-2-isopropylmalate + CoA + H(+) [RHEA:21524]
  Cofactors: Mn(2+)
  Location: Cytoplasm
  Function: Catalyzes the condensation of the acetyl group of acetyl-CoA with 3-methyl-2-oxobutanoate (2-ketoisovalerate) to form 3-carboxy-3-hydroxy-4-methylpentanoate (2-isopropylmalate).
  Evidence for the pathway: by sequence model
